TRNA-queuosine biosynthesis in Elusimicrobium minutum (strain Pei191)

Class: tRNA modification

Member: NADPH-dependent 7-cyano-7-deazaguanine reductase, gene queF (Emin_1140), UniProt B2KDU6, EC 1.7.1.13
  7-aminomethyl-7-carbaguanine + 2 NADP(+) = 7-cyano-7-carbaguanine + 2 NADPH + 3 H(+) [RHEA:13409]
  Location: Cytoplasm
  Function: Catalyzes the NADPH-dependent reduction of 7-cyano-7-deazaguanine (preQ0) to 7-aminomethyl-7-deazaguanine (preQ1).
  Evidence for the pathway: by sequence model
